Set: WILSON_NMF_CLUSTER_14
Species: Arabidopsis thaliana
Database: PlantGSEA
Description: Development related. Clusters defined by non-negative matrix factorization by Wilson et al (to be published)
Collection: other

Genes (52):
- AGP20 (arabinogalactan protein 20)
- AGP31 (arabinogalactan protein 31)
- AOC3 (allene oxide cyclase 3)
- AT1G09310 (plant/protein (Protein of unknown function, DUF538))
- AT1G12080 (Vacuolar calcium-binding protein-like protein)
- AT1G19960 (transcription factor)
- AT1G29980 (choice-of-anchor C domain protein, putative (Protein of unknown function, DUF642))
- AT1G49750 (Leucine-rich repeat (LRR) family protein)
- AT1G52190 (Major facilitator superfamily protein)
- AT1G67750 (Pectate lyase family protein)
- AT1G67865 (uncharacterized protein)
- AT2G26440 (Plant invertase/pectin methylesterase inhibitor superfamily)
- AT2G43530 (scorpion toxin-like knottin superfamily protein)
- AT3G10720 (Plant invertase/pectin methylesterase inhibitor superfamily)
- AT3G13650 (Disease resistance-responsive (dirigent-like protein) family protein)
- AT4G10270 (Wound-responsive family protein)
- AT4G21650 (Subtilase family protein)
- AT4G30650 (Low temperature and salt responsive protein family)
- AT4G39675 (uncharacterized protein)
- AT5G05960 (Bifunctional inhibitor/lipid-transfer protein/seed storage 2S albumin superfamily protein)
- AT5G10390 (Histone superfamily protein)
- AT5G11070 (uncharacterized protein)
- AT5G22580 (Stress responsive A/B Barrel Domain-containing protein)
- AT5G42860 (late embryogenesis abundant protein, group 2)
- AT5G44680 (DNA glycosylase superfamily protein)
- AT5G52760 (Copper transport protein family)
- AT5G55450 (Bifunctional inhibitor/lipid-transfer protein/seed storage 2S albumin superfamily protein)
- AT5G62360 (Plant invertase/pectin methylesterase inhibitor superfamily protein)
- ATLP-1 (Pathogenesis-related thaumatin superfamily protein)
- ATPMEPCRB (Plant invertase/pectin methylesterase inhibitor superfamily)
- BGLU18 (beta glucosidase 18)
- CT-BMY (chloroplast beta-amylase)
- EXL3 (EXORDIUM like 3)
- EXLA1 (expansin-like A1)
- EXO (Phosphate-responsive 1 family protein)
- FTM1 (Plant stearoyl-acyl-carrier-protein desaturase family protein)
- GASA4 (GAST1 protein homolog 4)
- GH9B1 (glycosyl hydrolase 9B1)
- GRP7 (cold, circadian rhythm, and rna binding 2)
- HB1 (hemoglobin 1)
- HTA11 (histone H2A 11)
- LBD41 (LOB domain-containing protein 41)
- LNG1 (longifolia1)
- MLP28 (MLP-like protein 28)
- PMEPCRA (methylesterase PCR A)
- SPL3 (squamosa promoter binding protein-like 3)
- TBL36 (TRICHOME BIREFRINGENCE-LIKE 36)
- TGG2 (glucoside glucohydrolase 2)
- TUB1 (tubulin beta-1 chain)
- WRKY54 (WRKY DNA-binding protein 54)
- XTH15 (xyloglucan endotransglucosylase/hydrolase 15)
- XTH9 (xyloglucan endotransglucosylase/hydrolase 9)
